glycerol (Saccharomyces cerevisiae): relations recorded in KEGG
The pairs below are inferred automatically from reactions and complexes. Any citations are for those, not for the pair itself.

glycerol is produced from D-glyceraldehyde.
glycerol is used to produce D-glyceraldehyde.